Pathway: L-arabinose degradation via L-ribulose
Organism: Escherichia coli (strain ATCC 8739 / DSM 1576 / NBRC 3972 / NCIMB 8545 / WDCM 00012 / Crooks)

Class: Carbohydrate degradation

Sub-pathway: D-xylulose 5-phosphate from L-arabinose (bacterial route)
Step 1 of 3: L-arabinose isomerase, gene araA (EcolC_3595), UniProt B1IRB6, EC 5.3.1.4
  beta-L-arabinopyranose = L-ribulose [RHEA:14821]
  Cofactors: Mn(2+)
  Function: Catalyzes the conversion of L-arabinose to L-ribulose.
  Evidence for the pathway: by sequence model
Step 2 of 3: Ribulokinase, gene araB (EcolC_3594), UniProt B1IRB5, EC 2.7.1.16
  D-ribulose + ATP = D-ribulose 5-phosphate + ADP + H(+) [RHEA:17601]
  L-ribulose + ATP = L-ribulose 5-phosphate + ADP + H(+) [RHEA:22072]
  Evidence for the pathway: by sequence model
